Organism: Saccharomyces cerevisiae S288C
EC: 4.1.1.15

Reactions catalysed
L-Glutamic acid + Hydrogen Ion => Carbon dioxide + 4-(Glutamylamino) butanoate
3-Sulfinoalanine => Hypotaurine + Carbon dioxide
Cysteic acid => Taurine + Carbon dioxide

Enzyme or complex: Glutamate decarboxylase (GAD1, UniProt Q04792)